# Vocacapsaicin hydrochloride (USAN)
KEGG drug D11715

[Properties]
- Formula: C26H41N3O4. HCl
- Exact mass: 495.2864
- Mol weight: 496.08

[Efficacy]
- Analgesic

[Comment]
- Treatment of post-surgical pain
- Chemical structure group: DG03086

[Cross-references]
- PubChem: 405226581
